Reaction: 1,2-Diacyl-sn-glycerol(20:5(5Z,8Z,11Z,14Z,17Z)/20:5(5Z,8Z,11Z,14Z,17Z)) + Phosphatidylcholine(22:6(4Z,7Z,10Z,13Z,16Z,19Z)/16:0) = 1-22:6(4Z,7Z,10Z,13Z,16Z,19Z)-2-lysophosphatidylcholine + Triacylglycerol (20:5(5Z,8Z,11Z,14Z,17Z)/20:5(5Z,8Z,11Z,14Z,17Z)/16:0)
Not balanced or not checked.
Compounds:
- 1,2-Diacyl-sn-glycerol(20:5(5Z,8Z,11Z,14Z,17Z)/20:5(5Z,8Z,11Z,14Z,17Z)) (MNXM1091561; biggM:12dgr205n3)
- Phosphatidylcholine(22:6(4Z,7Z,10Z,13Z,16Z,19Z)/16:0) (MNXM1093810; biggM:pc226n3160)
- 1-22:6(4Z,7Z,10Z,13Z,16Z,19Z)-2-lysophosphatidylcholine (MNXM1091655; biggM:1agpc226)
- Triacylglycerol (20:5(5Z,8Z,11Z,14Z,17Z)/20:5(5Z,8Z,11Z,14Z,17Z)/16:0) (MNXM1094226; biggM:tag205n3205n3160)

The same reaction in each source database:
- BiGG: 1-22:6(4Z,7Z,10Z,13Z,16Z,19Z)-2-lysophosphatidylcholine + Triacylglycerol (20:5(5Z,8Z,11Z,14Z,17Z)/20:5(5Z,8Z,11Z,14Z,17Z)/16:0) = 1,2-Diacyl-sn-glycerol(20:5(5Z,8Z,11Z,14Z,17Z)/20:5(5Z,8Z,11Z,14Z,17Z)) + Phosphatidylcholine(22:6(4Z,7Z,10Z,13Z,16Z,19Z)/16:0)

Names: Phospholipid: diacylglycerol acyltransferase (20:5(5Z,8Z,11Z,14Z,17Z)/20:5(5Z,8Z,11Z,14Z,17Z)/16:0)

Source identifiers: BiGG PLDAGAT_EPA_EPA_PALM_PC_7_c
MetaNetX MNXR161170
